Pathway figure: DJ-1 activates ERK1/2 signaling pathway
Paper: Cytoprotective mechanisms of DJ-1 against oxidative stress through modulating ERK1/2 and ASK1 signal transduction. Stephanie E. Oh, et al. Redox Biol. 2018 Apr;14:211-217. PMC5614756, Fig. 1
Candidate Homo sapiens genes, from OCR of the figure and alias matching: DUSP1, ELK1, SOD1, TH

Caption: DJ-1 activates ERK1/2 signaling pathway. (1) DJ-1, but not its C106S mutant, can bind directly to c-Raf and augment c-Raf phosphorylation at Ser-338, which can then activate MEK and ERK1/2 . (2) DJ-1, but not its L166P mutant, protects cells from oxidative injury by activating ERK1/2 and MEK1/2 . The over-expression of wild-type DJ-1 up-regulates ERK1/2 and MEK1/2 phosphorylation , while knock-down of DJ-1 down-regulates phosphorylated ERK1/2 . (3) Under oxidative conditions, DJ-1, but not its C106S mutant, sequesters the transcription factor p53 away from promoters, resulting in down-regulation of the ERK1/2 inhibitor, DUSP1 . (4) DJ-1 interacts directly with ERK1/2 and enhances the nuclear translocation of ERK1/2, where it can activate and phosphorylate the transcription factor Elk1, leading to increased transcription of superoxide dismutase (SOD) . (5) DJ-1 modulates dopamine (DA) homeostasis through activation of ERK1/2 and the resulting phosphorylation and activation of the transcription factor Nurr1, which regulates the transcription of tyrosine hydroxylase (TH) , . (6) Oxidative stress induced by 6-Hydroxydopamine (6-OHDA) may up-regulate DJ-1 through activation of ERK1/2 , . Positive regulation is indicated by pointed green arrows, and negative regulation is indicated by blunted red arrows. Direct or known regulation is indicated by solid lines; indirect or unknown regulation is indicated by dotted lines. Black dashed arrows indicate translocation. (For interpretation of the references to color in this figure legend, the reader is referred to the web version of this article).
